Potassium bicarbonate
KEGG compound C18606

[Properties]
* Formula: KHCO3
* Exact mass: 99.9563
* Mol weight: 100.12

[Comment]
* Same as: D02077

[Cross-references]
* CAS: 298-14-6
* PubChem: 124489280
* ChEBI: 81862
